Class-I helical cytokines
Signalling relations curated in SPIKE. Organism: Homo sapiens.

Family with members: CNTF, CSF3, CTF1, CLCF1, IL6, IL11, IL12A, IL12B, LEP, LIF, OSM, IL23A